References for The Bacillus thuringiensis Vegetative Insecticidal Protein-3 (Vip3) Family (TC 1.C.105)
============================================================

Durand, E., C. Cambillau, E. Cascales, and L. Journet. (2014). VgrG, Tae, Tle, and beyond: the versatile arsenal of Type VI secretion effectors. Trends Microbiol. 22: 498-507.
Hell, W., H.G. Meyer, and S.G. Gatermann. (1998). Cloning of aas, a gene encoding a Staphylococcus saprophyticus surface protein with adhesive and autolytic properties. Mol. Microbiol. 29: 871-881.
Kunthic, T., H. Watanabe, R. Kawano, Y. Tanaka, B. Promdonkoy, M. Yao, and P. Boonserm. (2017). pH regulates pore formation of a protease activated Vip3Aa from Bacillus thuringiensis. Biochim. Biophys. Acta. Biomembr 1859: 2234-2241.
Miyata, S.T., M. Kitaoka, T.M. Brooks, S.B. McAuley, and S. Pukatzki. (2011). Vibrio cholerae requires the type VI secretion system virulence factor VasX to kill Dictyostelium discoideum. Infect. Immun. 79: 2941-2949.
Proellocks, N.I., R.L. Coppel, and K.L. Waller. (2010). Dissecting the apicomplexan rhoptry neck proteins. Trends Parasitol 26: 297-304.
Sauka, D.H., S.E. Rodriguez, and G.B. Benintende. (2012). New Variants of Lepidoptericidal Toxin Genes Encoding Bacillus thuringiensis Vip3Aa Proteins. J. Mol. Microbiol. Biotechnol. 22: 373-380.
Wunderlich, J. (2022). Updated List of Transport Proteins in. Front Cell Infect Microbiol 12: 926541.